phenserine
Homo sapiens, Comparative Toxicogenomics Database, MeSH C092280

Phenserine binds to 5' UTR:
- APP (PMID 15681799)

Interactions in context:
- [phenserine binds to APP 5' UTR] which results in decreased expression of APP protein (PMID 15681799, 15681799)
- [phenserine binds to APP 5' UTR] which results in decreased secretion of APP protein modified form (PMID 15681799, 15681799)
